Otor (MGI:MGI:1888678)
Organism: Mus musculus
Type: Gene Ontology causal activity model

Annotated activities:
- Otor acts causally upstream of or within cartilage condensation [PMID 10998416]
Other statements:
- Otor (located in Golgi apparatus) [PMID 11161796]
- Otor (located in extracellular region) [PMID 10998416]